Organism: Mus musculus
Source: miRTarBase
Content: experimentally tested microRNA to target interactions; genes are those of the organism named

Weak evidence from HITS-CLIP聽, PMID 24038734 (2):
Thbs1, Ankrd69

microRNA: hsa-miR-4704-3p
